EC 3.5.2.6, beta-lactamase (SABIO-RK enzyme)
Other names: neutrapen; beta-lactam hydrolase; penicillinase; cephalosporinase; penicillin beta-lactamase; exopenicillinase; ampicillinase; penicillin amido-beta-lactamhydrolase; penicillinase I, II; beta-lactamase I-III; beta-lactamase A, B, C; beta-lactamase AME I; cephalosporin-beta-lactamase
Class: Hydrolases > Acting on carbon-nitrogen bonds, other than peptide bonds > In cyclic amides

Reactions measured:
- H2O + Cephalosporin C <-> Acetate + Deacetylcephalosporin C
- H2O + beta-Lactam <-> Substituted beta-amino acid
- H2O + Penicillin G <-> 2-Phenyl acetate + 6-Aminopenicillanate
- H2O + Penicillin G <-> Substituted beta-amino acid
- H2O + Penicillin <-> Penicilloic acid
- H2O + Biapenem <-> Substituted beta-amino acid
- H2O + Cephalothin <-> Substituted beta-amino acid
- H2O + Imipenem <-> Substituted beta-amino acid
- H2O + Meropenem <-> Substituted beta-amino acid
- H2O + Nitrocefin <-> Substituted beta-amino acid
- H2O + Oxacillin <-> Substituted beta-amino acid
- H2O + Cloxacillin <-> Substituted beta-amino acid
- H2O + Carbenicillin <-> Substituted beta-amino acid
- H2O + Bocillin FL <-> Substituted beta-amino acid
- H2O + Ampicillin <-> Substituted beta-amino acid
- H2O + 6-beta-Hydroxymethylpenicillanate <-> Substituted beta-amino acid
- H2O + 6-beta-(1-Hydroxyethyl)-penicillanate <-> Substituted beta-amino acid
- H2O + 6-beta-(1-Hydroxy-1-methylethyl)-penicillanate <-> Substituted beta-amino acid
- H2O + 6-alpha-Hydroxymethylpenicillanate <-> Substituted beta-amino acid
- H2O + 6-alpha-(1-Hydroxyethyl)-penicillanate <-> Substituted beta-amino acid
- H2O + 6-alpha-(1-Hydroxy-1-methylethyl)-penicillanate <-> Substituted beta-amino acid
- H2O + Cephalosporin <-> Substituted beta-amino acid
- H2O + Cefuroxime <-> Substituted beta-amino acid
- H2O + Cefotaxime <-> Substituted beta-amino acid
- H2O + 3-[2-(2-Aminothiazol-4-yl)-2-(Z)-methoxyiminoacetylglycyl]oxybenzoic acid <-> 3-Hydroxybenzoate + 2-(2-Aminothiazol-4-yl)-2-(Z)-methoxyiminoacetylglycine
- H2O + 3-[(Phenylacetyl)glycyl]oxybenzoic acid <-> 3-Hydroxybenzoate + Phenylacetylglycine
- H2O + Dexamethasone-Cephem-Methotrexate <-> Dexamethasone-Cephem derivative + Methotrexate-thiol
- H2O + Cefcapene <-> Substituted beta-amino acid
- H2O + Cefdinir <-> Substituted beta-amino acid
- H2O + Ceftazidime <-> Substituted beta-amino acid
- H2O + Cephaloridine <-> Substituted beta-amino acid
- H2O + Piperacillin <-> Substituted beta-amino acid
- H2O + Sulbactam <-> Substituted beta-amino acid
- H2O + Cefaclor <-> Substituted beta-amino acid
- H2O + Cefoxitin <-> Substituted beta-amino acid
- H2O + Cephapirin <-> Substituted beta-amino acid
- H2O + Cefamandole <-> Substituted beta-amino acid
- H2O + Cefazolin <-> Substituted beta-amino acid
- H2O + Cephalexin <-> Substituted beta-amino acid
- H2O + Moxalactam <-> Substituted beta-amino acid
- H2O + 6-beta-Iodopenicillanic acid <-> Substituted beta-amino acid
- H2O + Cephaloglycin <-> Substituted beta-amino acid
- H2O + Cephaloridin <-> Substituted beta-amino acid
- H2O + Cephazoline <-> Substituted beta-amino acid
- H2O + Cefoperazone <-> Substituted beta-amino acid
- H2O + Methicillin <-> Substituted beta-amino acid
- H2O + Mecillinam <-> Substituted beta-amino acid
- H2O + Amoxycillin <-> Substituted beta-amino acid
- H2O + Aztreonam <-> Substituted beta-amino acid
- H2O + Ticarcillin <-> Substituted beta-amino acid
- H2O + 6-Aminopenicillanate <-> Substituted beta-amino acid
- H2O + Ticaracillin <-> Substituted beta-amino acid
- H2O + Cefpirome <-> Substituted beta-amino acid
- H2O + Loracarbef <-> Substituted beta-amino acid
- H2O + Amoxicillin <-> Substituted beta-amino acid
- H2O + Mezlocillin sodium <-> Substituted beta-amino acid
- H2O + Ceftriaxone <-> Substituted beta-amino acid
- H2O + Cephalosporin C <-> Substituted beta-amino acid
- H2O + Cefotiam <-> Substituted beta-amino acid
- H2O + Cefepime <-> Substituted beta-amino acid
- H2O + 7-Aminocephalosporanic acid <-> Substituted beta-amino acid
- H2O + Cefotetan <-> Substituted beta-amino acid
- H2O + Azlocillin <-> Substituted beta-amino acid
- H2O + Talampicillin <-> Substituted beta-amino acid
- H2O + Cephradine <-> Substituted beta-amino acid
- H2O + CGP-31608A <-> Substituted beta-amino acid
- H2O + HRE-664 <-> Substituted beta-amino acid
- H2O + Sulbenicillin <-> Substituted beta-amino acid
- H2O + CGP-31523A <-> Substituted beta-amino acid
- H2O + Epicillin <-> Substituted beta-amino acid
- H2O + Temocillin <-> Substituted beta-amino acid
- H2O + CGP-17520A <-> Substituted beta-amino acid
- H2O + Tazobactam <-> Substituted beta-amino acid
- H2O + CP-65207 <-> Substituted beta-amino acid
- H2O + Asparenomycin A <-> Substituted beta-amino acid
- H2O + Cefsulodin <-> Substituted beta-amino acid
- H2O + 6-beta-Furylacryloylamidopenicillanic acid <-> Substituted beta-amino acid
- H2O + Penicillin V <-> Substituted beta-amino acid
- H2O + Cefprozil <-> Substituted beta-amino acid
- H2O + BRL42715 <-> Substituted beta-amino acid
- H2O + Cefadroxil <-> Substituted beta-amino acid
- H2O + Cefmetazole <-> Substituted beta-amino acid
- H2O + Clavulanic acid <-> Substituted beta-amino acid
- H2O + Pyridine-2-azo-4-dimethylaniline cephalosporin <-> Substituted beta-amino acid
- H2O + Ceftizoxime <-> Substituted beta-amino acid
- H2O + N-(2-Furyl)acryloylpenicillin <-> Substituted beta-amino acid
- H2O + SY55555 <-> Substituted beta-amino acid
- H2O + Cefteram <-> Substituted beta-amino acid
- H2O + Cefixime <-> Substituted beta-amino acid
- H2O + (3-Hydroxymethyl)-phenoxymethylpenicillin <-> Substituted beta-amino acid
- H2O + Benzylpenicillin methyl ester <-> Substituted beta-amino acid
- H2O + Deacetylcephalosporin C <-> Substituted beta-amino acid
- H2O + Deacetylcephalosporin C lactone <-> Substituted beta-amino acid
- H2O + Carbenicillin methyl ester <-> Substituted beta-amino acid
- H2O + L-695,256 <-> Substituted beta-amino acid
- H2O + Cefpodoxime <-> Substituted beta-amino acid
- H2O + Furopenem <-> Substituted beta-amino acid
- H2O + DU-66881a <-> Substituted beta-amino acid
- H2O + Doripenem <-> Substituted beta-amino acid
- H2O + Faropenem sodium <-> Substituted beta-amino acid
- H2O + LJC 10,627 <-> Substituted beta-amino acid
- H2O + CENTA <-> Substituted beta-amino acid
- H2O + Ertapenem <-> Substituted beta-amino acid
- H2O + Carumonam <-> Substituted beta-amino acid
- H2O + Desacetyl cefotaxime <-> Substituted beta-amino acid
- H2O + 2-Ethylthio-(6S,8R)hydroxyethylpeneme <-> Unknown
- H2O + Panipenem <-> Substituted beta-amino acid